testosterone 17-sulfate(in) + ATP + H2O = testosterone 17-sulfate(out) + ADP + phosphate + H(+)
Rhea reaction RHEA:86827

Left side:
- testosterone 17-sulfate [testosterone sulfate(1−)] (inside): CHEBI:190489; formula C19H27O5S, charge -1; SMILES C[C@]12CC[C@H]3[C@@H](CCC4=CC(=O)CC[C@@]43C)[C@@H]1CC[C@@H]2OS(=O)(=O)[O-]
- ATP [ATP(4−)]: CHEBI:30616; formula C10H12N5O13P3, charge -4; SMILES Nc1ncnc2c1ncn2[C@@H]1O[C@H](COP(=O)([O-])OP(=O)([O-])OP(=O)([O-])[O-])[C@@H](O)[C@H]1O
- H2O [water]: CHEBI:15377; formula H2O, charge 0; SMILES O
Right side:
- testosterone 17-sulfate [testosterone sulfate(1−)] (outside): CHEBI:190489; formula C19H27O5S, charge -1; SMILES C[C@]12CC[C@H]3[C@@H](CCC4=CC(=O)CC[C@@]43C)[C@@H]1CC[C@@H]2OS(=O)(=O)[O-]
- ADP [ADP(3−)]: CHEBI:456216; formula C10H12N5O10P2, charge -3; SMILES Nc1ncnc2c1ncn2[C@@H]1O[C@H](COP(=O)([O-])OP(=O)([O-])[O-])[C@@H](O)[C@H]1O
- phosphate [hydrogenphosphate]: CHEBI:43474; formula HO4P, charge -2; SMILES O=P([O-])([O-])O
- H(+) [hydron]: CHEBI:15378; formula H, charge 1; SMILES [H+]
Reaction SMILES (left to right): [H][C@@]12CCC3=CC(=O)CC[C@]3(C)[C@@]1([H])CC[C@]1(C)[C@@H](OS(=O)(=O)[O-])CC[C@@]21[H].NC1=NC=NC2=C1N=CN2[C@@H]1O[C@H](COP(=O)([O-])OP(=O)([O-])OP(=O)([O-])[O-])[C@@H](O)[C@H]1O.[H]O[H]>>[H][C@@]12CCC3=CC(=O)CC[C@]3(C)[C@@]1([H])CC[C@]1(C)[C@@H](OS(=O)(=O)[O-])CC[C@@]21[H].NC1=NC=NC2=C1N=CN2[C@@H]1O[C@H](COP(=O)([O-])OP(=O)([O-])[O-])[C@@H](O)[C@H]1O.O=P([O-])([O-])O.[H+]
Status: approved, transport across a membrane, chemically balanced.

Enzymes curated in Swiss-Prot (12 proteins, 6 organisms):
- Homo sapiens (Human): ABCC3, ATP-binding cassette sub-family C member 3 (O15438; physiological direction left-to-right; experimental; PMID:39993711); ABCC4, ATP-binding cassette sub-family C member 4 (O15439; physiological direction left-to-right; experimental; PMID:39993711); ABCG2, Broad substrate specificity ATP-binding cassette transporter ABCG2 (Q9UNQ0; physiological direction left-to-right; experimental; PMID:39993711)
- Bos taurus (Bovine): ABCG2, Broad substrate specificity ATP-binding cassette transporter ABCG2 (Q4GZT4; physiological direction left-to-right; by similarity)
- Macaca mulatta (Rhesus macaque): ABCG2, Broad substrate specificity ATP-binding cassette transporter ABCG2 (Q5MB13; physiological direction left-to-right; by similarity)
- Mus musculus (Mouse): Abcc3, ATP-binding cassette sub-family C member 3 (B2RX12; physiological direction left-to-right; by similarity); Abcc4, ATP-binding cassette sub-family C member 4 (E9Q236; physiological direction left-to-right; by similarity); Abcg2, Broad substrate specificity ATP-binding cassette transporter ABCG2 (Q7TMS5; physiological direction left-to-right; by similarity)
- Rattus norvegicus (Rat): Abcc4, ATP-binding cassette subfamily C member 4 (F1M3J4; physiological direction left-to-right; by similarity); Abcc3, ATP-binding cassette sub-family C member 3 (O88563; physiological direction left-to-right; by similarity); Abcg2, Broad substrate specificity ATP-binding cassette transporter ABCG2 (Q80W57; physiological direction left-to-right; by similarity)
- Sus scrofa (Pig): ABCG2, Broad substrate specificity ATP-binding cassette transporter ABCG2 (Q8MIB3; physiological direction left-to-right; by similarity)

Literature: PMID:39993711
